MNXR113876: aclacinomycin T acylhydrolase

Reaction: aclacinomycin T (MNXM10561) + H2O (WATER) = 15-demethylaclacinomycin T (MNXM145799) + methanol (MNXM729799)
Mass and charge balanced.
EC numbers: 3.1.1.95 (aclacinomycin methylesterase)

The same reaction in each source database:
- KEGG R10545 (aclacinomycin T acylhydrolase): Aclacinomycin T + H2O <=> 15-Demethylaclacinomycin T + Methanol
- MetaCyc RXN-14703: aclacinomycin T + H2O => 15-demethoxyaclacinomycin T + methanol + H+
- Rhea 37891: aclacinomycin T + H2O = 15-demethylaclacinomycin T + methanol
- ModelSEED rxn40316 (aclacinomycin T acylhydrolase): H2O + Aclacinomycin T = H+ + Methanol + 15-Demethylaclacinomycin T
